Category: Trigonocephaly
Organism: Homo sapiens
Source: DisGeNet, disease

Members (16):
1. ALX4, BBS9, BMP2, EFNB1, ERF, EZH2, FGFR1, FGFR2, FREM1, IFT122, NELL1, SMAD6, TCF12, TWIST1, WDR35, ZIC1